The Translocated Intimin Receptor (TIR) Family (TC 8.A.223)
===========================================================

Transporter Classification Database family. Class 8: Accessory Factors Involved in Transport; subclass 8.A: Auxiliary transport proteins.

The Translocated Intimin Receptor (TIR) Family Tir is a multifunctional protein that is required for efficient pedestal formation in host epithelial cells during bacterial infection. The extracellular region acts as a receptor for bacterial intimin, allowing the bacterium to attach tightly to the host-cell surface. Simultaneously, the intracellular region initiates a signaling cascade in the host cell, which leads to actin polymerization and formation of actin pedestals at the sites of bacterial adhesion. In strain E2348/69, it acts mainly via the host adaptor proteins NCK1 and NCK2. Once clustered and phosphorylated at Tyr-474, Tir binds to NCK proteins, which in turn bind and activate host WASL/N-WASP, leading to actin polymerization. It can also trigger inefficiently, NCK-independent pedestal formation. This pathway involves phosphorylation of Tyr-454 and probably a putative host adaptor. Tir acts also via direct binding to the host cytoskeletal protein, alpha-actinin, in a NCK- and phosphotyrosine-independent manner. This interaction may stabilize the pedestal, but is not essential for its formation (Kenny 1999). The transmembrane domains of the type III secretion system effector Tir are involved in its secretion and cellular activities (Braverman et al. 2023).